One subsystem of Richards2016 - Genome-scale metabolic reconstruction of Methanococcus maripaludis (iMR539) (BioModels BIOMD0000001099), a genome-scale metabolic model of Methanococcus maripaludis: 1 reaction and 1 gene.

reaction | equation | compartment | EC | gene rule | PMID
glutathione:NADP+ oxidoreductase | H+ + NADPH + Oxidized glutathione → NADP + 2 GSH | cytosol | 1.6.4.2, 1.8.1.7 | MMP1332 | -

Subsystem: Glutathione: Redox Cycle